MNXR201936: reaction in the MetaNetX namespace

Reaction: (E,E)-piperoyl-AMP (MNXM1377981) + CoA (MNXM727276) = H(+) (MNXM1) + (E,E)-piperoyl-CoA (MNXM4193) + AMP (MNXM728294)
Mass and charge balanced.
Compounds:
- (E,E)-piperoyl-AMP (MNXM1377981; chebi:192833), C22H21N5O10P, charge -1, SMILES NC1=NC=NC2=C1N=CN2[C@@H]1O[C@H](COP(=O)([O-])OC(=O)/C=C/C=C/C2=CC=C3OCOC3=C2)[C@@H](O)[C@H]1O
- CoA (MNXM727276; chebi:57287), C21H32N7O16P3S, charge -4, SMILES CC(C)(COP(=O)([O-])OP(=O)([O-])OC[C@H]1O[C@@H](N2C=NC3=C2N=CN=C3N)[C@H](O)[C@@H]1OP(=O)([O-])[O-])[C@@H](O)C(=O)NCCC(=O)NCCS
- H(+) (MNXM1; mnx:PROTON), H, charge 1, SMILES [H+]
- (E,E)-piperoyl-CoA (MNXM4193; chebi:57325), C33H40N7O19P3S, charge -4, SMILES CC(C)(COP(=O)([O-])OP(=O)([O-])OC[C@H]1O[C@@H](N2C=NC3=C2N=CN=C3N)[C@H](O)[C@@H]1OP(=O)([O-])[O-])[C@@H](O)C(=O)NCCC(=O)NCCSC(=O)/C=C/C=C/C1=CC2=C(C=C1)OCO2
- AMP (MNXM728294; chebi:456215), C10H12N5O7P, charge -2, SMILES NC1=NC=NC2=C1N=CN2[C@@H]1O[C@H](COP(=O)([O-])[O-])[C@@H](O)[C@H]1O

The same reaction in each source database:
- Rhea 73579: (E,E)-piperoyl-AMP + CoA = (E,E)-piperoyl-CoA + AMP + H(+)
